L-tryptophan degradation XII (Geobacillus)

Organisms with evidence: Geobacillus thermodenitrificans NG80-2
Source: MetaCyc
The source copy stores no step order; order and directions below are inferred from shared metabolites.

Steps:
1. L-tryptophan + oxygen => N-Formyl-L-kynurenine (EC 1.13.11.11, 1.13.11.52; RXN-8665)
   enzyme: L-tryptophan 2,3-dioxygenase [Homo sapiens], encoded by IDO1 (P14902); cofactors: heme b
   enzyme: tryptophan 2,3-dioxygenase [Homo sapiens], encoded by TDO2 (P48775); cofactors: heme b
   enzyme: tryptophan 2,3-dioxygenase [Saccharomyces cerevisiae], encoded by BNA2 (YJR078W)
   enzyme: tryptophan 2,3-dioxygenase [Streptomyces anulatus], encoded by acmG (D6R243)
   enzyme: tryptophan 2,3-dioxygenase [Cupriavidus metallidurans], encoded by kynA; located in cytosol
2. N-Formyl-L-kynurenine + H2O => L-kynurenine + formate + H+ (EC 3.5.1.9; ARYLFORMAMIDASE-RXN)
   enzyme: kynurenine formamidase, gene not recorded (protein kynurenine formamidase I); inhibited by dithionite, sulfite, Ag+, arsenate, fluoride, Zn2+, Cu2+, Hg2+
   enzyme: kynurenine formamidase [Mus musculus], encoded by Afmid (Q8K4H1)
   enzyme: kynurenine formamidase, gene not recorded (protein kynurenine formamidase II); inhibited by sulfite, Cu2+, Zn2+, Hg2+, Ag+, fluoride, dithionite, arsenate
   enzyme: kynurenine formamidase [Streptomyces anulatus], encoded by acmF (D6R242)
   enzyme: arylformamidase [Saccharomyces cerevisiae], encoded by BNA3 (YJL060W)
   enzyme: kynurenine formamidase, gene not recorded; inhibited by EDTA
   enzyme: arylformamidase [Cupriavidus metallidurans], encoded by kynB; located in cytosol
3. L-kynurenine + H2O => anthranilate + L-alanine + H+ (EC 3.7.1.3; KYNURENINASE-RXN)
   enzyme: kynurenine hydrolase [Rattus norvegicus], encoded by Kynu (P70712); cofactors: pyridoxal 5'-phosphate
   enzyme: kynureninase [Pseudomonas fluorescens], encoded by kyn (P83788); cofactors: pyridoxal 5'-phosphate
   enzyme: kynureninase [Homo sapiens], encoded by KYNU (Q16719)
4. anthranilate + oxygen + FADH2 => H+ + 3-hydroxyanthranilate + H2O + FAD (EC 1.14.14.8; RXN-10724)
   enzyme: anthranilate hydroxylase [Geobacillus thermodenitrificans], encoded by GTNG_3160
5. 3-hydroxyanthranilate + oxygen => 2-amino-3-carboxymuconate-6-semialdehyde (EC 1.13.11.6; 1.13.11.6-RXN)
   enzyme: 3-hydroxyanthranilate 3,4-dioxygenase, gene not recorded (protein 3-hydroxyanthranilate 3,4-dioxygenase subunit); cofactors: an iron-sulfur cluster
   enzyme: 3-hydroxyanthranilate 3,4-dioxygenase [Geobacillus thermodenitrificans], encoded by nbaC (A4IT48)
   enzyme: 3-hydroxyanthranilate 3,4-dioxygenase [Pseudomonas fluorescens], encoded by nbaC (Q83V26); activated by Fe2+ (allosteric); inhibited by Cd2+, Zn2+, Cu2+
   enzyme: 3-hydroxyanthranilate 3,4-dioxygenase [Saccharomyces cerevisiae], encoded by BNA1 (YJR025C)
   enzyme: 3-hydroxyanthranilate 3,4-dioxygenase [Homo sapiens], encoded by HAAO (P46952); cofactors: Fe2+; inhibited by Cd2+, Zn2+, 3-hydroxybenzoate; located in cytosol
6. 2-amino-3-carboxymuconate-6-semialdehyde + H+ => (2Z,4E)-2-amino-6-oxohexa-2,4-dienoate + CO2 (EC 4.1.1.45; AMINO-CARBOXYMUCONATE-SEMIALDEHYDE-RXN)
   enzyme: 2-amino-3-carboxymuconate 6-semialdehyde decarboxylase [Pseudomonas fluorescens], encoded by nbaD (Q83V25)
   enzyme: 2-amino 3-carboxymuconate 6-semialdehyde decarboxylase [Homo sapiens], encoded by ACMSD (Q8TDX5); activated by Fe2+, Co2+; inhibited by kynurenate, Cr3+, Cd2+, Zn2+, picolinate, quinolinate, Fe3+
   enzyme: 2-amino-3-carboxymuconate-6-semialdehyde decarboxylase [Geobacillus thermodenitrificans], encoded by nbaD (A4IT47)
7. (2Z,4E)-2-amino-6-oxohexa-2,4-dienoate + NAD+ + H2O => (2Z,4E)-2-aminomuconate + NADH + 2 H+ (EC 1.2.1.32; 1.2.1.32-RXN)
   enzyme: 2-aminomuconic 6-semialdehyde dehydrogenase [Pseudomonas sp. AP3], encoded by amnC (Q9KWS5); inhibited by p-chloromercuribenzoate, Hg2+, Ag+
   enzyme: 2-aminomuconate semialdehyde dehydrogenase, gene not recorded
   enzyme: 2-aminomucoate semialdehyde dehydrogenase [Pseudomonas oleovorans], encoded by amnC (O68391)
   enzyme: 2-aminomuconate semialdehyde dehydrogenase [Comamonas testosteroni], encoded by cnbD (Q38M39)
   enzyme: 2-aminomuconate 6-semialdehyde dehydrogenase [Pseudomonas fluorescens], encoded by nbaE (Q83V33)
   enzyme: 2-aminomuconate-semialdehyde dehydrogenase, gene not recorded; inhibited by p-chloromercuribenzoate, Co2+, Hg2+, Cu2+, Ni2+
   enzyme: 2-aminomuconate 6-semialdehyde dehydrogenase [Homo sapiens], encoded by ALDH8A1 (Q9H2A2); located in cytoplasm
8. H2O + (2Z,4E)-2-aminomuconate => (3E)-2-oxohex-3-enedioate + ammonium (EC 3.5.99.5; 3.5.99.5-RXN)
   enzyme: 2-aminomuconate deaminase [Pseudomonas fluorescens], encoded by nbaF (Q83V27)
   enzyme: 2-aminomuconate deaminase [Pseudomonas sp. AP3], encoded by amnD (Q9KWS2); inhibited by Pb2+, Cu2+, Hg2+
   enzyme: 2-aminomuconate deaminase [Pseudomonas oleovorans], encoded by P81593
   enzyme: 2-aminomuconate deaminase, gene not recorded (protein 2-aminomuconate deaminase subunit)
9. (3E)-2-oxohex-3-enedioate + H+ => (2Z)-2-hydroxypenta-2,4-dienoate + CO2 (EC 4.1.1.77; 4.1.1.77-RXN)
   enzyme: 2-oxo-3-hexenedioate decarboxylase [Comamonas testosteroni], encoded by cnbF (Q38M37)
   enzyme: 2-oxo-3-hexenedioate decarboxylase [Pseudomonas putida], encoded by xylI (P49155)
   enzyme: 2-oxo-3-hexenedioate decarboxylase, gene not recorded; cofactors: Mg2+; inhibited by Fe2+, Mn2+, tiron, N-ethylmaleimide, iodoacetate, ferricyanide, p-chloromercuribenzoate, Co2+
   enzyme: 2-oxo-3-hexenedioate decarboxylase [Paenibacillus sp. JJ-1b], encoded by praD (C4TP06)
   enzyme: 2-oxo-3-hexenedioate decarboxylase [Pseudomonas fluorescens], encoded by nbaG (Q83V28)
   enzyme: 2-oxo-3-hexenedioate decarboxylase [Pseudomonas sp. AP3], encoded by amnE (Q9KWS3); cofactors: Mg2+, Mn2+; inhibited by Ag+, Fe2+, Fe3+, Cu2+
10. (2Z)-2-hydroxypenta-2,4-dienoate + H2O => (S)-4-hydroxy-2-oxopentanoate (EC 4.2.1.80; 2-OXOPENT-4-ENOATE-HYDRATASE-RXN)
   enzyme: 2-oxopent-4-enoate hydratase, gene not recorded
   enzyme: 2-oxopent-4-enoate hydratase [Pseudomonas putida], encoded by xylJ (P23107), cmtF, todG
   enzyme: 2-oxopent-4-enoate hydratase [Escherichia coli], encoded by mhpD (b0350); cofactors: Mn2+; inhibited by oxalate; located in cytosol
   enzyme: 2-oxopent-4-enoate hydratase [Comamonas testosteroni], encoded by cnbE (Q38M38)
   enzyme: 2-oxopent-4-enoate hydratase, gene not recorded; cofactors: Mg2+; inhibited by Hg2+
   enzyme: 2-oxopent-4-enoate hydratase [Bordetella sp. 10d], encoded by ahdF
11. (S)-4-hydroxy-2-oxopentanoate <=> acetaldehyde + pyruvate (EC 4.1.3.39; MHPELY-RXN)
   enzyme: 4-hydroxy-2-oxovalerate aldolase, gene not recorded
   enzyme: 4-hydroxy-2-oxovalerate aldolase [Pseudomonas putida], encoded by todH (Pput_2873), xylK (P51019), cmtG
   enzyme: 4-hydroxy-2-oxovalerate aldolase [Pseudomonas sp. CF600], encoded by dmpG (P51016); activated by Mn2+ (allosteric); inhibited by Zn2+ (allosteric), NADH
   enzyme: 4-hydroxy-2-oxovalerate aldolase [Escherichia coli], encoded by mhpE (b0352); located in cytosol
12. acetaldehyde + coenzyme A + NAD+ <=> acetyl-CoA + NADH + H+ (EC 1.2.1.10; ACETALD-DEHYDROG-RXN)
   enzyme: acylating aldehyde dehydrogenase [Pseudomonas putida], encoded by todI (Q51949)
   enzyme: acetaldehyde dehydrogenase [Clostridium acetobutylicum], encoded by adhE (CA_P0162)
   enzyme: acetaldehyde dehydrogenase [Escherichia coli], encoded by adhE (b1241); cofactors: Fe2+; activated by a thiol, 3-pyridinecarboxaldehyde adenine dinucleotide, NAD+; inhibited by AMP (competitive), guaiacol, ADP-D-ribose, benzaldehyde (competitive), AMP; located in cytosol
   enzyme: acetaldehyde dehydrogenase (acetylating) [Salmonella enterica], encoded by eutE (STM2463)
   enzyme: acetaldehyde dehydrogenase (acetylating) [Escherichia coli], encoded by mhpF (b0351); inhibited by acetaldehyde (competitive); located in cytosol
   enzyme: acetaldehyde dehydrogenase [Chlamydomonas reinhardtii], encoded by ADH1 (A8JI07); located in chloroplast
   enzyme: acetaldehyde dehydrogenase [Escherichia coli], encoded by eutE (b2455); located in cytosol
   enzyme: acetaldehyde dehydrogenase, gene not recorded
   enzyme: aldehyde dehydrogenase, gene not recorded
   enzyme: acetaldehyde dehydrogenase (acylating) [Pseudomonas sp. CF600], encoded by dmpF (Q52060)
   enzyme: acetaldehyde dehydrogenase (acetylating) [Bilophila wadsworthia], encoded by adhE (HMPREF0179_00640)
   enzyme: acetaldehyde dehydrogenase [Pseudomonas putida], encoded by cmtH

Genes (48): IDO1, TDO2, BNA2, acmG, kynA, Afmid, acmF, BNA3, kynB, Kynu, kyn, KYNU, GTNG_3160, nbaC, BNA1, HAAO, nbaD, ACMSD, amnC, cnbD, nbaE, ALDH8A1, nbaF, amnD, P81593, cnbF, xylI, praD, nbaG, amnE, xylJ, mhpD, cnbE, cmtF, todG, ahdF, todH, dmpG, xylK, mhpE, cmtG, todI, adhE, eutE, mhpF, ADH1, dmpF, cmtH

Identifier: PWY-6505
Pathway class: L-tryptophan Degradation
Sub-pathways: 2-hydroxypenta-2,4-dienoate degradation; 2-amino-3-carboxymuconate semialdehyde degradation to 2-hydroxypentadienoate; L-tryptophan degradation I (via anthranilate)
Expected taxonomic range: Bacteria
References: PMID 11034277, 19942660

Summary:
Geobacillus thermodenitrificans NG80-2 was isolated from a deep-subsurface oil reservoir in Northern China. This organism degrades L-tryptophan to acetyl-CoA via the intermediates anthranilate and 3-hydroxyanthranilate. While L-tryptophan degradation via 3-hydroxyanthranilate is well documented in eukaryotes (although via a different pathway, as documented in pathway L-tryptophan degradation III (eukaryotic)), this is an unusual route for bacteria [PMID 19942660].

The key enzyme of the pathway, which converts anthranilate to 3-hydroxyanthranilate, is anthranilate hydroxylase. The gene encoding the protein has been cloned, expressed in Escherichia coli and purified, and was shown to be an FAD-dependent hydroxylase. The GTNG_3160 gene that encodes the enzyme is found in a cluster that also contains two additional genes that encode a riboflavin kinase/FMN adenylyltransferase and an FAD reductase, which together provide FAD for the hydroxylase [PMID 19942660].

The anthranilate degradation gene cluster (GNTG_3150-GNTG_3164) contains genes for the downstream degradation of 3-hydroxyanthranilate via a meta-cleavage pathway, with great similarity to the genes of Pseudomonas fluorescens KU-7, encoding proteins involved in 2-nitrobenzoate degradation [PMID 11034277]. In addition, the cluster is located adjacent to a tryptophan degradation gene cluster (GNTG_3165-GNTG_3169). However, so far only the function of three of these genes has been verified experimentally ( anthranilate hydroxylase, 3-hydroxyanthranilate 3,4-dioxygenase, and 2-amino-3-carboxymuconate-6-semialdehyde decarboxylase) [PMID 19942660].

Transcription of the studied genes was greatly enhanced (several thousand-fold) when the cells were grown with either anthranilate or L-tryptophan as the sole carbon source (as opposed to growth with sucrose) [PMID 19942660].
